Equation: a flavonol 3-O-beta-D-glucoside + H2O = a flavonol + D-glucose
Left side:
- a flavonol 3-O-beta-D-glucoside [flavonol 3-O-β-D-glucoside]: CHEBI:16816; formula C21H11O8R9, charge 0; SMILES *c1c(*)c(*)c(-c2oc3c(*)c(*)c(*)c(*)c3c(=O)c2O[C@@H]2O[C@H](CO)[C@@H](O)[C@H](O)[C@H]2O)c(*)c1*
- H2O [water]: CHEBI:15377; formula H2O, charge 0; SMILES O
Right side:
- a flavonol [flavonols]: CHEBI:28802; formula C15HO3R9, charge 0; SMILES *c1c(*)c(*)c(-c2oc3c(*)c(*)c(*)c(*)c3c(=O)c2O)c(*)c1*
- D-glucose [D-glucopyranose]: CHEBI:4167; formula C6H12O6, charge 0; SMILES OC[C@H]1OC(O)[C@H](O)[C@@H](O)[C@@H]1O
Reaction SMILES (left to right): *C1=C(*)C(*)=C(C2=C(O[C@@H]3O[C@H](CO)[C@@H](O)[C@H](O)[C@H]3O)C(=O)C3=C(O2)/C(*)=C(*)\C(*)=C/3*)C(*)=C1*.[H]O[H]>>*C1=C(*)C(*)=C(C2=C(O)C(=O)C3=C(O2)C(*)=C(*)C(*)=C3*)C(*)=C1*.OC[C@H]1OC(O)[C@H](O)[C@@H](O)[C@@H]1O
Status: approved, chemically balanced.
General form of 1 reaction(s):
- kaempferol 3-O-beta-D-glucoside + H2O = kaempferol + beta-D-glucose (RHEA:69659)

Literature: PMID:12594539

Enzyme classification: EC 3.2.1.62, glycosylceramidase
Cross-references: MetaCyc RXN-22900
Rhea entry RHEA:81339.
